IRAK4:MyD88:activated TLR4 receptor (IRAK4:MyD88:activated TLR4 receptor [plasma membrane])
Signalling relations curated in SPIKE. Organism: Homo sapiens.
Generated from Reactome IRAK4_MyD88_activated_TLR4_receptor__plasma_membrane_1

- Complex with members: MyD88 complexed with the activated TLR4 receptor i, IRAK4
- Member of: IRAK1:IRAK4:MyD88:activated TLR4 (complex)
- Downstream: IRAK4:MyD88:activated TLR4 receptor activates (+) IRAK1:IRAK4:MyD88:activated TLR4 by phosphorylation. First, IRAK-1 is phosphorylated at Thr209. This results in a conformational change of the kinase domain, permitting further phosphorylations to take place. Substitution of Thr209 by alanine results in a kinase-inactive IRAK-1.Generated from reactome catalysis kinase_activity_of_IRAK4_MyD88_activated_TLR4_receptor__plasma_membrane_ and reaction First phosphorylation of IRAK1 by IRAK4 bound to activated TLR4 [Li, S 2002, PMID 11960013] [Kollewe, C 2004, PMID 14625308]